Enzyme: MAPK6
Species: Mus musculus
Database: iPTMnet
Note: the organism is that of the substrates

Substrates (phosphorylation sites) (1):
- Mapkapk5 (MAP kinase-activated protein kinase 5): T182 (UniProt); PMID 15538386
